Organism: Burkholderia orbicola (strain MC0-3)

Member: Anhydro-N-acetylmuramic acid kinase, gene anmK (Bcenmc03_0649), UniProt B1JVU7, EC 2.7.1.170
  1,6-anhydro-N-acetyl-beta-muramate + ATP + H2O = N-acetyl-D-muramate 6-phosphate + ADP + H(+) [RHEA:24952]
  Evidence for the pathway: by sequence model

Pathway: peptidoglycan recycling (cell wall biogenesis) in Burkholderia orbicola (strain MC0-3).
